MetaCyc pathway: complex N-linked glycan biosynthesis (vertebrates)

17 reactions in ModelSEED biochemistry, ordered through shared intermediates.

1. rxn17492 | alpha-1,3-mannosyl-glycoprotein 2-beta-N-acetylglucosaminyltransferase | UDP-N-acetylglucosamine + 3-(alpha-D-Mannosyl)-beta-D-mannosyl-R <=> UDP + H+ + 3-(2-[N-Acetyl-beta-D-glucosaminyl]-alpha-D-mannosyl)-beta-D- mannosyl-R | EC 2.4.1.101
2. rxn17523 | UDP-GlcNAc:mannoside alpha1-6 acetylglucosaminyltransferase | UDP-N-acetylglucosamine + 6-a-D-mannosyl-b-D-mannosyl-R <=> UDP + H+ + NAc-Glc-Man-Man-R | EC 2.4.1.143
3. rxn17525 | GnTIV | UDP-N-acetylglucosamine + NAc-Glc-Man-Man-R <=> UDP + H+ + Bis-NAC-GLC-Man-Man-R | EC 2.4.1.145
4. rxn17524 | UDP-N-acetyl-D-glucosamine:beta-D-mannosyl-glycoprotein 4-beta-N-acetyl-D-glucosaminyltransferase | UDP-N-acetylglucosamine + b-D-mannosyl-R <=> UDP + H+ + NAc-glucosaminyl-b-D-mannosyl-R | EC 2.4.1.144
5. rxn17533 | alpha-mannoside beta-1,6-N-acetylglucosaminyltransferase | UDP-N-acetylglucosamine + 6-2-N-ACETYL-ETCETERA-MANNOSYL-R <=> UDP + 6-26-BISN-ACETYL-ETCETERA-MANNOSYL-R | EC 2.4.1.155
6. rxn17611 | GDP-L-fucose-glycoprotein fucosyltransferase | GDP-beta-L-fucose + GnGn-GP <=> GDP + 2 H+ + N4-{N-acetyl-beta-D-glucosaminyl-(1,2)-alpha-D-mannosyl-(1,3)-[N-acetyl-beta-D-glucosaminyl-(1,2)-alpha-D-mannosyl-(1,6)]-beta-D-mannosyl-(1,4)-N-acetyl-beta-D-glucosaminyl-(1,4)-[alpha-L-fucosyl-(1,6)]-N-acetyl-beta-D-glucosaminyl}asparagine | EC 2.4.1.68
7. rxn42886 | unnamed reaction | GDP-beta-L-fucose + 2-2-N-linked-Glycan <=> GDP + H+ + N4-{N-acetyl-beta-D-glucosaminyl-(1,2)-alpha-D-mannosyl-(1,3)-[N-acetyl-beta-D-glucosaminyl-(1,2)-alpha-D-mannosyl-(1,6)]-beta-D-mannosyl-(1,4)-N-acetyl-beta-D-glucosaminyl-(1,4)-[alpha-L-fucosyl-(1,6)]-N-acetyl-beta-D-glucosaminyl}asparagine | EC 2.4.1.68
8. rxn43035 | unnamed reaction | UDP-N-acetylglucosamine + Mannosyl5-N-Glycans <=> UDP + H+ + Mannosyl5-N-acetyl-glucosamine2-R | EC 2.4.1.101
9. rxn17902 | 1,3(1,6)-alpha-D-mannosidase | 2 H2O + Mannosyl5-N-acetyl-glucosamine2-R <=> 2 alpha-D-Mannose + Mannosyl3-N-acetyl-glucosamine2-R | EC 3.2.1.114
10. rxn44803 | unnamed reaction | UDP-N-acetylglucosamine + 2-2-N-linked-Glycan <=> UDP + H+ + 24-2-N-linked-Glycan | EC 2.4.1.145
11. rxn44302 | unnamed reaction | UDP-N-acetylglucosamine + 24-2-N-linked-Glycan <=> UDP + H+ + 24-26-N-linked-Glycan | EC 2.4.1.155
12. rxn48414 | unnamed reaction | 4 UDP-D-galactopyranose + 24-26-N-linked-Glycan <=> 4 UDP + 4 H+ + Galactosylated-N-Glycan
13. rxn42180 | unnamed reaction | CMP-N-acetylneuraminate + Galactosylated-N-Glycan <=> CMP + H+ + 13-Sial-Gal-N-glycans
14. rxn44101 | unnamed reaction | CMP-N-acetylneuraminate + 13-Sial-Gal-N-glycans <=> CMP + H+ + 13-and-16-Sial-Gal-N-glycans
15. rxn48086 | unnamed reaction | UDP-N-acetylglucosamine + 2-2-N-linked-Glycan <=> UDP + H+ + 2-4-2-N-linked-Glycan | EC 2.4.1.144
16. rxn43478 | unnamed reaction | 2 H2O + Mannosyl5-N-acetyl-glucosamine2-R <=> 2 alpha-D-Mannose + 2-N-linked-Glycan
17. rxn44597 | unnamed reaction | UDP-N-acetylglucosamine + 2-N-linked-Glycan <=> UDP + H+ | EC 2.4.1.143

Classes: Protein Glycosylation; Protein Modification; Glycan Biosynthesis; Macromolecule Modification; Glycan Pathways; Carbohydrate Biosynthesis